Pathway figure: Crosstalk between perivascular adipose tissue (PVAT) and the blood vessel modulates vascular function
Paper: Perivascular Adipose Tissue as a Target for Antioxidant Therapy for Cardiovascular Complications. Andy W. C. Man, et al. Antioxidants (Basel). 2020 Jul;9(7):574. PMC7402161, Figure 1
Candidate Homo sapiens genes, from OCR of the figure and alias matching: SOD2, SOD1, SOD3, TNF, CCL2, TGFB1, TGFB2, TGFB3, MAPK3, MAPK1, MAPK14, MAPK8, MAPK11, MAPK13, MAPK12, MAPK9, MAPK10, SGCB

Caption: The crosstalk between perivascular adipose tissue (PVAT) and the blood vessel modulates vascular function. PVAT releases vasoactive molecules. H2S is synthesized in PVAT and induces vascular smooth muscle cell (VSMC) hyperpolarization. Leptin activates eNOS and stimulates H2S production, which lead to endothelium-dependent vasodilatation. H2S released from endothelium and PVAT functions as an endothelium-derived hyperpolarizing factor (EDHF) and activates endothelial K+ channels. The resulting hyperpolarization of endothelial cells can be transmitted to VSMC. NO and H2O2 released from PVAT can elicit vasodilatation by activating soluble guanylyl cyclase (sGC). Adiponectin produced by PVAT stimulates NO production in PVAT and in endothelial cells and induces VSMC hyperpolarization. Ang 1–7 acts on endothelial cells and stimulates endothelial NO production. Vasodilating prostaglandins released from PVAT can act on VSMC and stimulate vasorelaxation. Reactive oxygen species (ROS) produced from nicotinamide adenine dinucleotide phosphate (NADPH) oxidases in PVAT can cause contractile response in VSMC via the mitogen-activated protein kinase/extracellular signal-regulated kinase (MAPK/ERK) pathway. Other potential PVAT-derived contracting factors have been suggested, including chemerin, calpastatin, and norepinephrine. Antioxidant enzymes SOD and catalase in PVAT can detoxify ROS to produce H2O2, which can stimulate vasodilation. Cytokines released from PVAT, including TNF-α, MCP-1 and TGF-β can lead to VSMC proliferation. MAPK/ERK, mitogen-activated protein kinase/extracellular signal-regulated kinase; Ang, angiotensin; eNOS, endothelial nitric oxide synthase; SOD, superoxide dismutase; TNF-α, tumor necrosis factor-α; MCP-1, monocyte chemotactic protein-1; TGF-β, transforming growth factor-β; H2S, hydrogen sulphide; VSMC, vascular smooth muscle cells.
